RHEA:58864: 4alpha-formyl,4beta,14alpha-dimethyl-9beta,19-cyclo-5alpha-ergost-24(24(1))-en-3beta-ol + 2 Fe(II)-[cytochrome b5] + O2 + H(+) = 4alpha-carboxy-4beta,14alpha-dimethyl-9beta,19-cyclo-5alpha-ergost-24(24(1))-en-3beta-ol + 2 Fe(III)-[cytochrome b5] + H2O

Left side:
- 4alpha-formyl,4beta,14alpha-dimethyl-9beta,19-cyclo-5alpha-ergost-24(24(1))-en-3beta-ol [3β-hydroxy-24-methylene-9β-9,19-cyclolanostan-28-al]: CHEBI:142918; formula C31H50O2, charge 0; SMILES C=C(CC[C@@H](C)[C@H]1CC[C@@]2(C)[C@@H]3CC[C@H]4[C@](C)(C=O)[C@@H](O)CC[C@@]45C[C@@]35CC[C@]12C)C(C)C
- O2 [dioxygen]: CHEBI:15379; formula O2, charge 0; SMILES O=O
- H(+) [hydron]: CHEBI:15378; formula H, charge 1; SMILES [H+]
- 2 x Fe(II)-[cytochrome b5]: GENERIC:10438; reactive part Fe(2+) (CHEBI:29033)
Right side:
- 4alpha-carboxy-4beta,14alpha-dimethyl-9beta,19-cyclo-5alpha-ergost-24(24(1))-en-3beta-ol [4α-carboxy-4β,14α-dimethyl-9β,19-cyclo-5α-ergost-24(241)-en-3β-ol(1−)]: CHEBI:142916; formula C31H49O3, charge -1; SMILES C=C(CC[C@@H](C)[C@H]1CC[C@@]2(C)[C@@H]3CC[C@H]4[C@](C)(C(=O)[O-])[C@@H](O)CC[C@@]45C[C@@]35CC[C@]12C)C(C)C
- H2O [water]: CHEBI:15377; formula H2O, charge 0; SMILES O
- 2 x Fe(III)-[cytochrome b5]: GENERIC:10439; reactive part Fe(3+) (CHEBI:29034)
Reaction SMILES (left to right): [H][C@@]12CC[C@]3([H])[C@@]4(CC[C@H](O)[C@@]3(C)C=O)C[C@@]14CC[C@@]1(C)[C@@]2(C)CC[C@]1([H])[C@H](C)CCC(=C)C(C)C.[Fe+2].[Fe+2].O=O.[H+]>>[H][C@@]12CC[C@]3([H])[C@@]4(CC[C@H](O)[C@@]3(C)C(=O)[O-])C[C@@]14CC[C@@]1(C)[C@@]2(C)CC[C@]1([H])[C@H](C)CCC(=C)C(C)C.[Fe+3].[Fe+3].[H]O[H]
Status: approved, chemically balanced.
Cross-references: MetaCyc RXN-11927
Comment: RHEA:58864 part of RHEA:58832

Literature: PMID:11707264, PMID:8505296, PMID:14653780, PMID:9240456, PMID:21147141
